Reaction: n UDP-N-acetyl-D-glucosamine + G13173 <=> n UDP + G13178
KEGG reaction R12874

Equation
n UDP-N-acetyl-D-glucosamine + G13173 <=> n UDP + G13178

Pathways
  Teichoic acid biosynthesis (map00552)

Enzymes
  (EC 2.4.1.-)

Orthologs
  poly(ribitiol-phosphate) beta-1,3-N-acetylglucosaminyltransferase (tarP, K25669)
